Curated chemical-gene interactions, Comparative Toxicogenomics Database
Organism: Homo sapiens

The compound binds to protein:
- GALE (PMID 25526675)

Effects on cell and tissue processes:
- [Cantharidin affects regulation of cellular metabolic process] which results in decreased abundance of the compound, in Hepatocytes, Cell Line (PMID 32726682)

Compound: Uridine Diphosphate N-Acetylgalactosamine (MeSH D014536)
